Relations of Homo sapiens myristoyl-[acyl-carrier protein] in Recon X, through Pathway Commons
Pathway Commons derived these pairs by rule from the database's reactions. Any PMIDs belong to those reactions, and may not test the pair.

myristoyl-[acyl-carrier protein] is produced from 3-oxopalmitoyl-[acyl-carrier protein] [PMID 4452359, 6137188, 7567999, 7834997, 8962082, 11750882]; holo-[acyl-carrier protein] [PMID 4452359, 6137188, 7567999, 7834997, 8962082, 9159116 and 1 more]; tetradecanoate [PMID 9159116]; trans-Tetradec-2-enoyl-[acp] [PMID 7567999].
myristoyl-[acyl-carrier protein] is used to produce 3-oxopalmitoyl-[acyl-carrier protein] [PMID 4452359, 6137188, 7567999, 7834997, 8962082, 11750882]; holo-[acyl-carrier protein] [PMID 4452359, 6137188, 7567999, 7834997, 8962082, 9159116 and 1 more]; tetradecanoate [PMID 9159116]; trans-Tetradec-2-enoyl-[acp] [PMID 7567999].
myristoyl-[acyl-carrier protein] reacts with carboxyacetyl-[acyl-carrier protein] [PMID 4452359, 6137188, 7567999, 7834997, 8962082, 11750882].